G13074 + H2O <=> G01391 + N-Acetyl-D-glucosamine
KEGG reaction R07809

Equation:
G13074 + H2O <=> G01391 + N-Acetyl-D-glucosamine

Compounds:
* H2O (C00001, H2O)
* N-Acetyl-D-glucosamine (C00140, C8H15NO6)

Pathways:
* Glycosaminoglycan degradation (map00531)
* Metabolic pathways (map01100)

Modules:
* Keratan sulfate degradation (M00079)

Enzymes:
* beta-N-acetylhexosaminidase (EC 3.2.1.52)

Orthologs:
* hexosaminidase (HEXA_B, K12373): human HEXA, HEXB; Arabidopsis HEXO2, HEXO3, HEXO1
